Reaction: a 5'-end triphospho-ribonucleoside in mRNA (MNXM1135063) + H2O (WATER) = a 5'-end diphospho-ribonucleoside in mRNA (MNXM1135064) + phosphate (MNXM9)
Not balanced or not checked.

The same reaction in each source database:
- Rhea: a 5'-end triphospho-ribonucleoside in mRNA + H2O = a 5'-end diphospho-ribonucleoside in mRNA + phosphate + H(+)

Names: mRNA 5'-phosphatase
EC numbers: 3.6.1.74 (mRNA 5'-phosphatase)
Source identifiers: Rhea 67004
MetaNetX MNXR194695
